Transcription factor: STAT5 (signal transducer and activator of transcription 5A)
Species: Homo sapiens
Database: TRRUST v2
Content: regulatory links found by sentence-based text mining and checked by hand

Repressed targets (1):
- BCL6 (BCL6 transcription repressor): PMID 23716595
